Subunit: PSMG4
Organism: Homo sapiens

Complexes listed under this subunit:
1. PSMG4 x4 [PDB; PDB:5wtq]